A KEGG ortholog group

[Reactions catalysed]
  ATP + Acetyl-CoA + HCO3- <=> ADP + Orthophosphate + Malonyl-CoA (R00742)
  ATP + Propanoyl-CoA + HCO3- <=> ADP + Orthophosphate + (S)-Methylmalonyl-CoA (R01859)

[Pathways]
  Valine, leucine and isoleucine degradation (map00280)
  Glyoxylate and dicarboxylate metabolism (map00630)
  Propanoate metabolism (map00640)
  Metabolic pathways (map01100)
  Biosynthesis of secondary metabolites (map01110)
  Microbial metabolism in diverse environments (map01120)
  Carbon metabolism (map01200)

[Modules]
  Propanoyl-CoA metabolism, propanoyl-CoA => succinyl-CoA (M00741)

[Functional classification]
  Enzymes > 2. Transferases > 2.1  Transferring one-carbon groups > 2.1.3  Carboxy- and carbamoyltransferases > 2.1.3.15  acetyl-CoA carboxytransferase
  Enzymes > 6. Ligases > 6.4  Forming carbon-carbon bonds > 6.4.1  Ligases that form carbon-carbon bonds (only sub-subclass identified to date) > 6.4.1.2  acetyl-CoA carboxylase
  Enzymes > 6. Ligases > 6.4  Forming carbon-carbon bonds > 6.4.1  Ligases that form carbon-carbon bonds (only sub-subclass identified to date) > 6.4.1.3  propionyl-CoA carboxylase

Name of this ortholog: acetyl-CoA/propionyl-CoA carboxylase carboxyl transferase subunit
KEGG ortholog K19312
Symbol: pccB
EC: 6.4.1.2, 6.4.1.3, 2.1.3.15

[Cross-references]
  COG: COG4799
  GO: 0003989 0004658

[References]
  Hou J et al. Propionyl coenzyme A (propionyl-CoA) carboxylase in Haloferax mediterranei: Indispensability for propionyl-CoA assimilation and impacts on global metabolism. Appl Environ Microbiol 81:794-804 (2015) doi:10.1128/AEM.03167-14
